alpha-terpineol
Pelophylax nigromaculatus, Comparative Toxicogenomics Database, MeSH C016775

Effects on cell and tissue processes:
- alpha-terpineol results in decreased positive regulation of neuronal action potential, in Sciatic Nerve (PMID 26038703)
